Curated chemical-gene interactions, Comparative Toxicogenomics Database (part 25 of 50)
Organism: Mus musculus

- Auranofin inhibits the reaction [the compound results in increased degradation of NFKBIB protein] (PMID 10820281)
- benzyloxycarbonylleucyl-leucyl-leucine aldehyde inhibits the reaction [the compound results in increased degradation of NFKBIB protein] (PMID 11543732)
- N-(4-O-glycerol-3-methoxybenzyl)nonivamide inhibits the reaction [the compound results in increased degradation of NFKBIB protein] (PMID 17855475)
- sodium arsenite inhibits the reaction [the compound results in increased degradation of NFKBIB protein] (PMID 23106696)
- benzyloxycarbonylleucyl-leucyl-leucine aldehyde inhibits the reaction [the compound results in decreased expression of NFKBIE protein] (PMID 12185005)
- NHLH1 protein promotes the reaction [the compound results in increased expression of TNF protein] (PMID 21131441)
- NHLH1 protein results in increased susceptibility to the compound (PMID 21131441)
- 1-dodecylsulfonyl-5N,6O-oxomethylidenenojirimycin inhibits the reaction [the compound results in increased expression of NLRP3 mRNA] (PMID 29191728)
- Acetylcysteine inhibits the reaction [the compound results in increased expression of NLRP3 protein] (PMID 28814068)
- Adenosine Triphosphate promotes the reaction [the compound results in increased expression of NLRP3 mRNA] (PMID 29545090)
- Adenosine Triphosphate promotes the reaction [the compound results in increased expression of NLRP3 protein] (PMID 29545090)
- baicalein inhibits the reaction [the compound results in increased expression of NLRP3 protein] (PMID 38664950)
- Carticaine inhibits the reaction [the compound results in increased expression of NLRP3 protein] (PMID 32687258)
- cordycepin inhibits the reaction [the compound results in increased expression of NLRP3 mRNA] (PMID 28962083)
- CRT 0066101 inhibits the reaction [the compound results in increased phosphorylation of NLRP3 protein] (PMID 37182445)
- Dexamethasone inhibits the reaction [the compound results in increased expression of NLRP3 protein] (PMID 30102002, 31860763, 32687258)
- Dexmedetomidine inhibits the reaction [the compound results in increased expression of NLRP3 protein] (PMID 30102002)
- [Dextran Sulfate co-treated with the compound] results in increased expression of NLRP3 protein (PMID 27611972)
- diallyl disulfide inhibits the reaction [[Ethanol co-treated with the compound] results in increased expression of NLRP3 protein] (PMID 35526736)
- diallyl trisulfide inhibits the reaction [[the compound co-treated with Uric Acid] affects the localization of NLRP3 protein] (PMID 36796188)
- epigallocatechin gallate inhibits the reaction [the compound results in increased expression of NLRP3 mRNA] (PMID 36056792)
- epigallocatechin gallate inhibits the reaction [the compound results in increased expression of NLRP3 protein] (PMID 36056792)
- eriodictyol inhibits the reaction [the compound results in increased expression of NLRP3 protein] (PMID 31860763)
- [Ethanol co-treated with the compound] results in increased expression of NLRP3 protein (PMID 35526736)
- formononetin inhibits the reaction [the compound results in increased expression of NLRP3 mRNA] (PMID 37269934)
- formononetin inhibits the reaction [the compound results in increased expression of NLRP3 protein] (PMID 39855309)
- liensinine inhibits the reaction [the compound results in increased expression of NLRP3 protein] (PMID 38692452)
- [the compound co-treated with Adenosine Triphosphate] promotes the reaction [NLRP3 protein binds to PML protein] (PMID 23430110)
- [the compound co-treated with Adenosine Triphosphate] promotes the reaction [NLRP3 protein binds to PYCARD protein] (PMID 23430110)
- [the compound co-treated with Adenosine Triphosphate] results in increased expression of NLRP3 protein (PMID 26086368, 36088791)
- [the compound co-treated with bavachinin] results in increased expression of NLRP3 mRNA (PMID 38969277)
- [the compound co-treated with Galactosamine] results in increased expression of NLRP3 protein (PMID 32453893)
- [the compound co-treated with Uric Acid] affects the localization of NLRP3 protein (PMID 36796188)
- the compound promotes the reaction [[Air Pollutants results in increased abundance of Particulate Matter] which results in increased expression of NLRP3 protein] (PMID 37062408)
- lycium barbarum polysaccharide inhibits the reaction [the compound results in increased expression of NLRP3 protein] (PMID 35099110)
- malvidin inhibits the reaction [the compound results in increased expression of NLRP3 protein] (PMID 38135199)
- Memantine inhibits the reaction [the compound results in increased expression of NLRP3 protein] (PMID 34474083)
- ML-265 inhibits the reaction [the compound results in increased expression of NLRP3 protein] (PMID 38218310)
- NLRP3 protein promotes the reaction [the compound results in increased expression of SQSTM1 mRNA] (PMID 35099110)
- NLRP3 protein promotes the reaction [the compound results in increased expression of SQSTM1 protein] (PMID 35099110)
- PF-543 inhibits the reaction [the compound results in increased expression of NLRP3 protein] (PMID 38218310)
- PML protein promotes the reaction [[the compound co-treated with Adenosine Triphosphate] promotes the reaction [NLRP3 protein binds to PYCARD protein]] (PMID 23430110)
- prim-O-glucosylcimifugin inhibits the reaction [[the compound co-treated with Adenosine Triphosphate] results in increased expression of NLRP3 protein] (PMID 36088791)
- S-allylcysteine inhibits the reaction [[the compound co-treated with Galactosamine] results in increased expression of NLRP3 protein] (PMID 32453893)
- [triptolide co-treated with the compound] results in increased expression of NLRP3 mRNA (PMID 36328986)
- [triptolide co-treated with the compound] results in increased expression of NLRP3 protein (PMID 36328986)
- methyldithiocarbamate inhibits the reaction [the compound results in increased expression of NOD1 mRNA] (PMID 24056979)
- [Tetrachlorodibenzodioxin co-treated with the compound] results in decreased methylation of NOP16 gene (PMID 21212295)
- Resveratrol inhibits the reaction [the compound results in increased expression of NOS] (PMID 23921197)
- 1,2-bis(2-aminophenoxy)ethane N,N,N',N'-tetraacetic acid acetoxymethyl ester inhibits the reaction [the compound results in increased expression of NOS2 mRNA] (PMID 27246103)
- 12-dehydrogingerdione inhibits the reaction [the compound results in increased expression of NOS2 mRNA] (PMID 23027684)
- 1,5-anhydrofructose inhibits the reaction [the compound results in increased expression of NOS2 mRNA] (PMID 19559007)
- 1,5-anhydrofructose inhibits the reaction [the compound results in increased expression of NOS2 protein] (PMID 19559007)
- 15-deoxyprostaglandin J2 inhibits the reaction [the compound results in increased expression of NOS2 mRNA] (PMID 12031542, 17891158)
- 15-deoxyprostaglandin J2 inhibits the reaction [the compound results in increased expression of NOS2 protein] (PMID 12031542, 17891158)
- 1-(6-((3-methoxyestra-1,3,5(10)-trien-17-yl)amino)hexyl)-1H-pyrrole-2,5-dione inhibits the reaction [ginsenoside Rg1 inhibits the reaction [the compound results in increased expression of NOS2]] (PMID 22214447)
- 17-hydroxyjolkinolide B inhibits the reaction [the compound results in increased expression of NOS2 mRNA] (PMID 22080918)
- 17-hydroxyjolkinolide B inhibits the reaction [the compound results in increased expression of NOS2 protein] (PMID 22080918)
- 1-dodecylsulfonyl-5N,6O-oxomethylidenenojirimycin inhibits the reaction [the compound results in increased expression of NOS2 mRNA] (PMID 29191728)
- 1-dodecylsulfonyl-5N,6O-oxomethylidenenojirimycin inhibits the reaction [the compound results in increased expression of NOS2 protein] (PMID 29191728)
- 1-dodecylsulfonyl-5N,6O-oxomethylidenenojirimycin promotes the reaction [SB 203580 inhibits the reaction [the compound results in increased expression of NOS2 protein]] (PMID 29191728)
- 2-(2-(4-heptylphenyl)ethyl)-6-hydroxy-benzoic acid inhibits the reaction [the compound results in increased expression of NOS2 mRNA] (PMID 28323055)
- 2-(2-amino-3-methoxyphenyl)-4H-1-benzopyran-4-one inhibits the reaction [the compound results in increased expression of NOS2 mRNA] (PMID 20712904, 22974838, 23268108)
- 2-(3-benzoyl)-4-hydroxy-1,1-dioxo-2H-1,2-benzothiazine-2-yl-1-phenylethanone inhibits the reaction [the compound results in increased expression of NOS2 protein] (PMID 27523796)
- [2,4,5,2',4',5'-hexachlorobiphenyl co-treated with PCB 180] inhibits the reaction [the compound results in increased expression of NOS2 protein] (PMID 26141388)
- [2,4,5,2',5'-pentachlorobiphenyl co-treated with 2,4,5,2',4',5'-hexachlorobiphenyl co-treated with PCB 180] inhibits the reaction [the compound results in increased expression of NOS2 protein] (PMID 26141388)
- [2,4,5,2',5'-pentachlorobiphenyl co-treated with 2,4,5,2',4',5'-hexachlorobiphenyl] inhibits the reaction [the compound results in increased expression of NOS2 protein] (PMID 26141388)
- [2,4,5,2',5'-pentachlorobiphenyl co-treated with PCB 180] inhibits the reaction [the compound results in increased expression of NOS2 protein] (PMID 26141388)
- 2-(4-morpholinyl)-8-phenyl-4H-1-benzopyran-4-one inhibits the reaction [the compound results in increased expression of NOS2 mRNA] (PMID 24859013)
- 2-(4-morpholinyl)-8-phenyl-4H-1-benzopyran-4-one inhibits the reaction [the compound results in increased expression of NOS2 protein] (PMID 17570326, 23735482)
- 2-chloroethyl ethyl sulfide inhibits the reaction [the compound results in increased expression of NOS2 protein] (PMID 17137498, 18570648)
- 2-cyano-3,12-dioxoolean-1,9-dien-28-oic acid inhibits the reaction [the compound results in increased activity of NOS2 protein] (PMID 18838692)
- 3-(2-hydroxy-4-(1,1-dimethylheptyl)phenyl)-4-(3-hydroxypropyl)cyclohexanol inhibits the reaction [the compound results in increased expression of NOS2 mRNA] (PMID 11891798)
- 3-(2-hydroxy-4-(1,1-dimethylheptyl)phenyl)-4-(3-hydroxypropyl)cyclohexanol inhibits the reaction [the compound results in increased expression of NOS2 protein] (PMID 11891798)
- 3,3',4,5'-tetrahydroxystilbene inhibits the reaction [the compound results in increased activity of NOS2 protein] (PMID 12628514)
- 3,3'-diindolylmethane inhibits the reaction [the compound results in increased expression of NOS2 mRNA] (PMID 24162184)
- 3-(4-chlorophenylselanyl)-1-methyl-1H-indole inhibits the reaction [the compound results in increased expression of NOS2 mRNA] (PMID 33038329)
- 3,4-dihydroxybenzohydroxamic acid inhibits the reaction [the compound results in increased expression of NOS2 mRNA] (PMID 25843059)
- 3,4-dihydroxybenzohydroxamic acid inhibits the reaction [the compound results in increased expression of NOS2 protein] (PMID 25843059)
- 3,7-O-dimethylquercetin inhibits the reaction [the compound results in increased expression of NOS2 mRNA] (PMID 18178435)
- 3,7-O-dimethylquercetin inhibits the reaction [the compound results in increased expression of NOS2 protein] (PMID 18178435)
- 3-hydroxyflavone inhibits the reaction [the compound results in increased expression of NOS2 protein] (PMID 14563492)
- 3-methylcatechol inhibits the reaction [the compound results in increased expression of NOS2 mRNA] (PMID 18499097)
- 3-methylcatechol inhibits the reaction [the compound results in increased expression of NOS2 protein] (PMID 18499097)
- [3-methylquercetin co-treated with the compound] affects the expression of NOS2 mRNA (PMID 20579867)
- 3-methylquercetin inhibits the reaction [the compound results in increased expression of and results in increased activity of NOS2 protein] (PMID 23774260)
- 3-methylquercetin inhibits the reaction [[the compound results in increased expression of and results in increased activity of NOS2 protein] which results in increased chemical synthesis of Nitric Oxide] (PMID 23774260)
- 3-methylquercetin inhibits the reaction [the compound results in increased expression of NOS2 mRNA] (PMID 16213685, 18178435, 18274639)
- 3-methylquercetin inhibits the reaction [the compound results in increased expression of NOS2 protein] (PMID 16213685, 18178435, 18274639)
- 3-O-beta-D-glucopyranosyl-spinasterol inhibits the reaction [the compound results in increased expression of NOS2 mRNA] (PMID 22595195)
- 3-O-beta-D-glucopyranosyl-spinasterol inhibits the reaction [the compound results in increased expression of NOS2 protein] (PMID 22595195)
- 4-((2'-O-acetylrhamnosyloxy)benzyl)isothiocyanate inhibits the reaction [the compound results in increased expression of NOS2 mRNA] (PMID 21774591)
- 4-((2'-O-acetylrhamnosyloxy)benzyl)isothiocyanate inhibits the reaction [the compound results in increased expression of NOS2 protein] (PMID 21774591)
- 4-methylbenzaldehyde analog inhibits the reaction [the compound results in increased expression of NOS2 mRNA] (PMID 27569861)
- 4-methylbenzaldehyde analog inhibits the reaction [the compound results in increased expression of NOS2 protein] (PMID 27569861)
- 4-methylcatechol inhibits the reaction [the compound results in increased expression of NOS2 mRNA] (PMID 18499097)
- 4-methylcatechol inhibits the reaction [the compound results in increased expression of NOS2 protein] (PMID 18499097)
- 5,7-dihydroxy-6-methoxy-2-phenylchromen-4-one analog inhibits the reaction [the compound results in increased expression of NOS2 mRNA] (PMID 22101131)
- 5,7-dihydroxy-6-methoxy-2-phenylchromen-4-one analog inhibits the reaction [the compound results in increased expression of NOS2 protein] (PMID 22101131)
- 5,7-dihydroxy-6-methoxy-2-phenylchromen-4-one analog inhibits the reaction [[the compound results in increased expression of NOS2 protein] which results in increased abundance of Nitric Oxide] (PMID 22101131)
- 5,7-dihydroxy-6-methoxy-2-phenylchromen-4-one inhibits the reaction [the compound results in decreased expression of NOS2 protein] (PMID 23236370)
- 5,7-dihydroxy-6-methoxy-2-phenylchromen-4-one inhibits the reaction [the compound results in increased expression of NOS2 mRNA] (PMID 23236370)
- 5,7-dihydroxy-6-methoxy-2-phenylchromen-4-one inhibits the reaction [the compound results in increased expression of NOS2 protein] (PMID 23236370)
- 5-hydroxy-3,6,7,8,3',4'-hexamethoxyflavone inhibits the reaction [the compound results in increased expression of NOS2 mRNA] (PMID 23542513)
- 5-hydroxy-3,6,7,8,3',4'-hexamethoxyflavone inhibits the reaction [the compound results in increased expression of NOS2 protein] (PMID 23542513)
- 5-hydroxyflavone inhibits the reaction [the compound results in increased expression of NOS2 protein] (PMID 12512693)
- 9-phenanthrol inhibits the reaction [the compound results in increased expression of NOS2 mRNA] (PMID 27246103)
- 9-phenanthrol inhibits the reaction [the compound results in increased expression of NOS2 protein] (PMID 27246103)
- Acetylcysteine inhibits the reaction [the compound results in increased expression of NOS2 mRNA] (PMID 22227475, 23268108)
- Acetylcysteine inhibits the reaction [the compound results in increased expression of NOS2 protein] (PMID 22227475)
- Acetylcysteine inhibits the reaction [orazipone inhibits the reaction [the compound results in increased expression of NOS2 mRNA]] (PMID 18039960)
- aciculatin inhibits the reaction [the compound results in increased expression of NOS2 mRNA] (PMID 21548916)
- aciculatin inhibits the reaction [the compound results in increased expression of NOS2 protein] (PMID 21548916)
- AG 1879 inhibits the reaction [the compound results in increased expression of NOS2 protein] (PMID 23735482)
- AICA ribonucleotide inhibits the reaction [the compound results in increased expression of NOS2 mRNA] (PMID 24465016)
- alachlor inhibits the reaction [the compound results in increased expression of NOS2 mRNA] (PMID 15907790)
- alachlor inhibits the reaction [the compound results in increased expression of NOS2 protein] (PMID 15907790)
- alloin inhibits the reaction [the compound results in increased expression of NOS2 protein] (PMID 30769049)
- allylbenzene inhibits the reaction [the compound results in increased expression of NOS2] (PMID 17698059)
- allylpyrocatechol inhibits the reaction [the compound results in increased expression of NOS2 mRNA] (PMID 18602073)
- alpha-cyano-(3,4-dihydroxy)-N-benzylcinnamide inhibits the reaction [the compound results in decreased expression of NOS2 protein] (PMID 23236370)
- alpha-cyano-(3,4-dihydroxy)-N-benzylcinnamide inhibits the reaction [the compound results in increased expression of NOS2 mRNA] (PMID 18039960)
- alpha-viniferin inhibits the reaction [the compound results in increased expression of NOS2 mRNA] (PMID 14531020, 24859013)
- alpha-viniferin inhibits the reaction [the compound results in increased expression of NOS2 protein] (PMID 24859013)
- alternaramide inhibits the reaction [the compound results in increased expression of NOS2 protein] (PMID 26620692)
- anandamide inhibits the reaction [the compound results in increased expression of NOS2 mRNA] (PMID 11891798)
- anandamide inhibits the reaction [the compound results in increased expression of NOS2 protein] (PMID 11891798, 15748152)
- anemonin inhibits the reaction [the compound results in increased expression of NOS2 mRNA] (PMID 18281171)
- anemonin inhibits the reaction [the compound results in increased expression of NOS2 protein] (PMID 18281171)
- Anti-Inflammatory Agents inhibits the reaction [the compound results in increased expression of NOS2 mRNA] (PMID 24304388)
- Anti-Inflammatory Agents inhibits the reaction [the compound results in increased expression of NOS2 protein] (PMID 24304388)
- Apigenin inhibits the reaction [the compound results in increased expression of NOS2 mRNA] (PMID 11343698)
- Apigenin inhibits the reaction [the compound results in increased expression of NOS2 protein] (PMID 12512693, 16934226)
- arctigenin inhibits the reaction [the compound results in increased expression of NOS2 protein] (PMID 21048310)
- arctiin inhibits the reaction [the compound results in increased expression of NOS2 protein] (PMID 21048310)
- aristolochic acid I inhibits the reaction [the compound results in increased expression of NOS2 mRNA] (PMID 21291967)
- aristolochic acid I inhibits the reaction [the compound results in increased expression of NOS2 protein] (PMID 21291967)
- Arsenic Trioxide inhibits the reaction [[the compound results in increased expression of NOS2 protein] which results in increased chemical synthesis of Nitric Oxide] (PMID 23106696)
- arvelexin analog inhibits the reaction [the compound results in increased expression of NOS2 mRNA] (PMID 25451575)
- arvelexin analog inhibits the reaction [the compound results in increased expression of NOS2 protein] (PMID 25451575)
- asarone inhibits the reaction [the compound results in increased expression of NOS2 mRNA] (PMID 25066769)
- asarone inhibits the reaction [the compound results in increased expression of NOS2 protein] (PMID 25066769)
- astragalin inhibits the reaction [the compound results in increased expression of NOS2 mRNA] (PMID 22210036)
- astragalin inhibits the reaction [the compound results in increased expression of NOS2 protein] (PMID 22210036)
- Atenolol inhibits the reaction [Carvedilol inhibits the reaction [the compound results in increased expression of NOS2 protein]] (PMID 19439816)
- Atenolol inhibits the reaction [Carvedilol inhibits the reaction [[the compound results in increased expression of NOS2 protein] which results in increased abundance of Nitrites]] (PMID 19439816)
- Atenolol inhibits the reaction [Dopamine inhibits the reaction [the compound results in increased expression of NOS2 protein]] (PMID 19439816)
- Atenolol inhibits the reaction [Dopamine inhibits the reaction [[the compound results in increased expression of NOS2 protein] which results in increased abundance of Nitrites]] (PMID 19439816)
- Atenolol inhibits the reaction [Epinephrine inhibits the reaction [the compound results in increased expression of NOS2 protein]] (PMID 19439816)
- Atenolol inhibits the reaction [Epinephrine inhibits the reaction [[the compound results in increased expression of NOS2 protein] which results in increased abundance of Nitrites]] (PMID 19439816)
- Atenolol inhibits the reaction [Norepinephrine inhibits the reaction [the compound results in increased expression of NOS2 protein]] (PMID 19439816)
- Atenolol inhibits the reaction [Norepinephrine inhibits the reaction [[the compound results in increased expression of NOS2 protein] which results in increased abundance of Nitrites]] (PMID 19439816)
- aureusidin inhibits the reaction [the compound results in increased expression of NOS2 mRNA] (PMID 31790703)
- aureusidin inhibits the reaction [the compound results in increased expression of NOS2 protein] (PMID 31790703)
- baicalein inhibits the reaction [the compound results in increased expression of NOS2 protein] (PMID 14563492, 38664950)
- Bee Venoms inhibits the reaction [the compound results in increased expression of NOS2 mRNA] (PMID 17570326)
- Bee Venoms inhibits the reaction [[the compound results in increased expression of NOS2 protein] which results in increased chemical synthesis of Nitric Oxide] (PMID 15529353, 17067557, 17570326)
- benzyl isothiocyanate inhibits the reaction [the compound results in increased activity of NOS2 protein] (PMID 18838692)
- benzyloxycarbonylleucyl-leucyl-leucine aldehyde inhibits the reaction [pirinixic acid inhibits the reaction [the compound results in increased expression of NOS2 protein]] (PMID 17891158)
- benzyloxycarbonylleucyl-leucyl-leucine aldehyde inhibits the reaction [zinc protoporphyrin inhibits the reaction [the compound results in increased expression of NOS2 protein]] (PMID 19376148)
- beta-hydroxyisovalerylshikonin inhibits the reaction [the compound results in increased expression of NOS2 mRNA] (PMID 24365262)
- beta-hydroxyisovalerylshikonin inhibits the reaction [the compound results in increased expression of NOS2 protein] (PMID 24365262)
- beta-ionone inhibits the reaction [the compound results in increased expression of NOS2 mRNA] (PMID 23268108)
- beta-ionone inhibits the reaction [the compound results in increased expression of NOS2 protein] (PMID 23268108)
- bis(2-hydroxybenzylidene)acetone inhibits the reaction [the compound results in increased activity of NOS2 protein] (PMID 18838692)
- bisdemethoxycurcumin inhibits the reaction [the compound results in increased expression of NOS2 mRNA] (PMID 18449507, 19188055)
- bisdemethoxycurcumin inhibits the reaction [the compound results in increased expression of NOS2 protein] (PMID 18449507, 18481332, 19188055)
- boric acid inhibits the reaction [the compound results in increased expression of NOS2 mRNA] (PMID 27206737)
- butyloxycarbonyl-phenylalanyl-leucyl-phenylalanyl-leucyl-phenylalanine inhibits the reaction [lipoxin A4 inhibits the reaction [the compound results in increased expression of NOS2 mRNA]] (PMID 21831303)
- butyloxycarbonyl-phenylalanyl-leucyl-phenylalanyl-leucyl-phenylalanine inhibits the reaction [lipoxin A4 inhibits the reaction [the compound results in increased expression of NOS2 protein]] (PMID 21831303)
- Cadmium Chloride inhibits the reaction [the compound results in increased activity of NOS2 protein] (PMID 18838692)
- caffeic acid inhibits the reaction [the compound results in increased expression of NOS2 protein] (PMID 31306686)
- Caffeine inhibits the reaction [the compound results in increased expression of NOS2 mRNA] (PMID 22974838)
- Caffeine inhibits the reaction [the compound results in increased expression of NOS2 protein] (PMID 22974838)
- Caffeine inhibits the reaction [[the compound results in increased expression of NOS2 protein] which results in increased abundance of Nitric Oxide] (PMID 22974838)
- Capsaicin inhibits the reaction [[the compound results in increased abundance of Nitric Oxide] which results in increased expression of NOS2 protein] (PMID 14530214)
- Capsaicin inhibits the reaction [the compound results in increased expression of NOS2 mRNA] (PMID 14530214)
- Capsaicin inhibits the reaction [the compound results in increased expression of NOS2 protein] (PMID 14530214)
- capsazepine inhibits the reaction [[the compound results in increased abundance of Nitric Oxide] which results in increased expression of NOS2 protein] (PMID 14530214)
- capsazepine inhibits the reaction [the compound results in increased expression of NOS2 mRNA] (PMID 14530214)
- capsazepine inhibits the reaction [the compound results in increased expression of NOS2 protein] (PMID 14530214)
- Carbaryl inhibits the reaction [the compound results in increased expression of NOS2 mRNA] (PMID 15907790)
- Carbaryl inhibits the reaction [the compound results in increased expression of NOS2 protein] (PMID 15907790)
- Carbenoxolone inhibits the reaction [the compound results in increased expression of NOS2 protein] (PMID 27523796)
- Carbon Monoxide inhibits the reaction [the compound results in increased expression of NOS2 mRNA] (PMID 22046279)
- Carthamus yellow inhibits the reaction [the compound results in increased expression of NOS2 mRNA] (PMID 20848677)
- Carthamus yellow inhibits the reaction [[the compound results in increased expression of NOS2 protein] which results in increased chemical synthesis of Nitric Oxide] (PMID 20848677)
- Carvedilol inhibits the reaction [Dopamine inhibits the reaction [the compound results in increased expression of NOS2 protein]] (PMID 19439816)
- Carvedilol inhibits the reaction [Dopamine inhibits the reaction [[the compound results in increased expression of NOS2 protein] which results in increased abundance of Nitrites]] (PMID 19439816)
- Carvedilol inhibits the reaction [the compound results in increased expression of NOS2 protein] (PMID 19439816)
- Carvedilol inhibits the reaction [[the compound results in increased expression of NOS2 protein] which results in increased abundance of Nitrites] (PMID 19439816)
- Carvedilol promotes the reaction [Wortmannin inhibits the reaction [the compound results in increased expression of NOS2 protein]] (PMID 17159805)
- carveol inhibits the reaction [the compound results in increased expression of NOS2 mRNA] (PMID 37967808)
- Catechin inhibits the reaction [the compound results in increased expression of NOS2 protein] (PMID 12512693)
- catechol inhibits the reaction [the compound results in increased expression of NOS2 mRNA] (PMID 18499097)
- catechol inhibits the reaction [the compound results in increased expression of NOS2 protein] (PMID 18499097)
- celastrol inhibits the reaction [the compound results in increased expression of NOS2 mRNA] (PMID 31901889)
- chaetoglobosins inhibits the reaction [the compound results in increased expression of NOS2 mRNA] (PMID 33285210)
- chaetoglobosins inhibits the reaction [the compound results in increased expression of NOS2 protein] (PMID 33285210)
- Chalcone analog inhibits the reaction [the compound promotes the reaction [RELA protein binds to NOS2 promoter]] (PMID 22155221)
- Chalcone analog inhibits the reaction [the compound results in increased expression of NOS2 mRNA] (PMID 22155221)
- Chalcone analog inhibits the reaction [the compound results in increased expression of NOS2 protein] (PMID 22155221)
- Chalcone analog inhibits the reaction [[the compound results in increased expression of NOS2] which results in increased abundance of Nitric Oxide] (PMID 22155221)
- Chlorogenic Acid inhibits the reaction [the compound results in increased expression of NOS2 protein] (PMID 31306686)
- chrysin inhibits the reaction [the compound results in increased expression of NOS2 mRNA] (PMID 11343698)
- chrysin inhibits the reaction [the compound results in increased expression of NOS2 protein] (PMID 16934226, 17570322)
- ciglitazone inhibits the reaction [the compound results in increased expression of NOS2 mRNA] (PMID 12031542)
- ciglitazone inhibits the reaction [the compound results in increased expression of NOS2 protein] (PMID 12031542)
- Cilostazol inhibits the reaction [[the compound results in increased expression of NOS2 protein] which results in increased chemical synthesis of Nitric Oxide] (PMID 21256160)
- cinnamaldehyde inhibits the reaction [the compound results in increased expression of NOS2 mRNA] (PMID 20467561)
- cirsimarin inhibits the reaction [the compound results in increased expression of NOS2 mRNA] (PMID 30053449)
- cirsimarin inhibits the reaction [the compound results in increased expression of NOS2 protein] (PMID 30053449)
- coagulin-L inhibits the reaction [the compound results in increased expression of NOS2 mRNA] (PMID 27568862)
- cobaltiprotoporphyrin inhibits the reaction [the compound results in increased expression of NOS2 protein] (PMID 19497418)
- cobaltiprotoporphyrin inhibits the reaction [[the compound results in increased expression of NOS2 protein] which results in increased chemical synthesis of Nitric Oxide] (PMID 21256160)
- cordycepin inhibits the reaction [the compound results in increased expression of NOS2 mRNA] (PMID 16899239, 25342887)
- cordycepin inhibits the reaction [the compound results in increased expression of NOS2 protein] (PMID 16899239, 25342887)
- Curcumin inhibits the reaction [the compound results in increased activity of NOS2 protein] (PMID 12628514)
- Curcumin inhibits the reaction [the compound results in increased expression of NOS2 mRNA] (PMID 19148301, 19188055, 20712904)
- Curcumin inhibits the reaction [the compound results in increased expression of NOS2 protein] (PMID 18481332, 19188055)

Compound: Lipopolysaccharides (MeSH D008070)
